Opn5: innate immunity interactions
Curated in InnateDB. Organism: Mus musculus.

Complex of 291 interactors (physical association; G3bp1 rna, Mug1 rna, Sepsecs rna, Kif24 rna, Rtn3 rna, Tmem210 rna, Bpifb5 rna, Bcas1 rna, Mamld1 rna, 4933411K16Rik rna, Mfge8 rna, Tead3 rna, Cope rna, P4htm rna, Dnttip1 rna, Rab11fip2 rna, Dnajc10 rna, Src rna, Fbxo28 rna, Fstl4 rna, Mrpl15 rna, Zc3h10 rna, Mob3b rna, Mt4 rna, Bdkrb1 rna, Hmox1 rna, 6030452D12Rik rna, Ubr3 rna, Ikbke rna, Ctnna1 rna, Dcaf7 rna, Kndc1 rna, Camk1g rna, Dcaf5 rna, Hira rna, Ranbp2 rna, Kpnb1 rna, Mink1 rna, BC025446 rna, 1700019G17Rik rna, Ddx17 rna, Taar9 rna, Pgf rna, Mapk8ip2 rna, Rps2 rna, Slc25a4 rna, Chid1 rna, Slc25a1 rna, Pycrl rna, Tmprss3 rna, Gm6460 rna, Draxin rna, Tnxb rna, Fus rna, Rangap1 rna, Stk17b rna, Gtpbp6 rna, Fgfr4 rna, Miox rna, 2310061C15Rik rna, Tnrc6c rna, Nlrc5 rna, Epn1 rna, Dlst rna, Neu1 rna, Asb13 rna, Rere rna, Luc7l2 rna, Srsf1 rna, Ccnc rna, Ebf4 rna, Chd4 rna, Mknk2 rna, Hadh rna, Scarf2 rna, 2310036O22Rik rna, Acsf2 rna, Cxcr4 rna, Ddi2 rna, Mtch2 rna, Zfp692 rna, Ifngr2 rna, March6 rna, Rundc3a rna, Snhg3 rna, Kpna2 rna, Sox15 rna, BC005537 rna, Hdac10 rna, Pcsk7 rna, Npm3 rna, Pfkl rna, Gabarap rna, Serpina10 rna, Ddx51 rna, Sdk2 rna, Csnk1g2 rna, Pi4ka rna, Rnf115 rna, Sumo3 rna, Gnpat rna, Masp2 rna, Tbrg4 rna, Vamp2 rna, Sdf2l1 rna, Alg9 rna, Cth rna, Parvg rna, Tssk5 rna, Sh3rf1 rna, Zranb2 rna, Sec24c rna, Recql5 rna, Psmd6 rna, Parl rna, Rsl24d1 rna, Rnf5 rna, Mdn1 rna, Rab4b rna, Rexo1 rna, Thumpd3 rna, Atp13a2 rna, Pou2af1 rna, Timm23 rna, Chd3 rna, Tmbim6 rna, Ifrd2 rna, Srsf5 rna, Gnas rna, Smg5 rna, Hnrnpab rna, Mal rna, Pex19 rna, Srpr rna, Rnf4 rna, Olfr1163 rna, Traf2 rna, Bap1 rna, Aspa rna, Shisa5 rna, Acaca rna, Ddx50 rna, Olfr684 rna, Rbx1 rna, Coq6 rna, Dtnb rna, Eif4g1 rna, Morc2a rna, Opn5 rna, Anapc2 rna, Lrrc33 rna, Rabggtb rna, Pdia6 rna, Tcf3 rna, Glt8d1 rna, Wdr61 rna, Inhbb rna, Adnp2 rna, Ilf3 rna, Ubp1 rna, Ranbp3 rna, R3hdm1 rna, Mcm7 rna, Xrn2 rna, Hiat1 rna, Mcm4 rna, Pa2g4 rna, P2rx4 rna, Dand5 rna, Slc29a1 rna, Elovl1 rna, Ccna2 rna, Rbm38 rna, Dtymk rna, Appbp2 rna, ORF61 rna, Mef2d rna, Mkrn1 rna, Tkt rna, Ddx49 rna, Dgkz rna, Amy1 rna, Nat10 rna, Ankzf1 rna, Cabin1 rna, Ptp4a2 rna, Lactb2 rna, Pml rna, Imp3 rna, Polr2d rna, Bst2 rna, Emd rna, 2010204K13Rik rna, D4Wsu53e rna, Lrrc71 rna, Rcl1 rna, Arhgap23 rna, Ahcy rna, Bhlhe40 rna, Cyb5r1 rna, Bag3 rna, Ivns1abp rna, Lphn1 rna, Ak2 rna, Spcs3 rna, Tug1 rna, Nedd8 rna, B4galt1 rna, Pitpnm2 rna, 2410001C21Rik rna, Actc1 rna, Rasal1 rna, Rnf123 rna, TDPOZ1 rna, 1300001I01Rik rna, Xrcc6bp1 rna, Rer1 rna, Cyb5b rna, Pcnp rna, Stmn1 rna, Nup62 rna, Gna11 rna, Ncapd2 rna, Dpp7 rna, Vipas39 rna, Arfgap1 rna, Cd72 rna, Mll2 rna, Klhdc2 rna, Mll3 rna, Rmnd1 rna, 2810008D09Rik rna, Wdr77 rna, Slc35c2 rna, Tlk2 rna, Pdcd6 rna, Irf3 rna, Rgl2 rna, Rrnad1 rna, Clk1 rna, BC005624 rna, Zcchc17 rna, Fermt3 rna, Dync1li1 rna, Ing4 rna, Ace rna, Mettl22 rna, Tef rna, Dnaja3 rna, Pafah1b3 rna, Pdcd11 rna, Atp2a1 rna, Sall1 rna, Ctsa rna, Atg4d rna, Rbm6 rna, Slc25a12 rna, Psmb7 rna, Dctn2 rna, Ino80 rna, Chtop rna, Fbxl3 rna, Bmi1 rna, Csnk1d rna, Arl1 rna, Clcn4-2 rna, Tuba3a rna, Oxct1 rna, Trim25 rna, Tbc1d23 rna, Pnp rna, Mbtd1 rna, Trim11 rna, Akt3 rna, Kif1c rna, Prpsap1 rna, Smap2 rna, Larp1 rna, Olfr456 rna, Supt4h1 rna, Spata2 rna, Uhrf1bp1l rna, Sae1 rna). rna immunoprecipitation, B cell, spleen, PMID 23553835